Pathway figure: RIAM (Rap1-interacting adaptor molecule) regulates complement-dependent phagocytosis
Paper: RIAM (Rap1-interacting adaptor molecule) regulates complement-dependent phagocytosis. Iria Medraño-Fernández, et al. Cell Mol Life Sci. ;70(13):2395-2410. PMC5474120, F8
Text mining of the figure suggests these Homo sapiens genes: RN7SL263P, IRF6, FPR1, MTG1, RAP1A, RABGEF1, TERF2IP, RAP1B, RAPGEF3, RAPGEF4, APBB1IP

Caption: Agonist receptor activation by the bacterial products fMLP or LPS initiates signaling cascades that promote the exchange of GDP for GTP in the small GTPase Rap1. Rap1-GTP interacts with its effector RIAM, which in turns interacts with talin recruiting this protein to the proximity of the αMβ2 integrin. Talin head binding to the cytoplasmic tail of the integrin β2 chain triggers structural changes in αMβ2 integrin that lead to an increased affinity for its ligand, the iC3b complement fragment that coats phagocytic preys. Pharmacologic activation of Rap1 by treatment with 8CPT, an AMPc analogue that binds directly to EPAC, recapitulates these biochemical events.
